soybean oil, phospholipid emulsion
Canis lupus familiaris, Comparative Toxicogenomics Database, MeSH C545823

Effects on cell and tissue processes:
- soybean oil, phospholipid emulsion results in increased vasoconstriction, in Heart (PMID 12402731)
